EC 1.8.2.2: thiosulfate dehydrogenase (BRENDA) (part 2 of 2)
Reaction: 2 thiosulfate + 2 ferricytochrome c

Denkmann, K.; Grein, F.; Zigann, R.; Siemen, A.; Bergmann, J.; van Helmont, S.; Nicolai, A.; Pereira, I.A.; Dahl, C. Thiosulfate dehydrogenase: a widespread unusual acidophilic c-type cytochrome (2012), Environ. Microbiol., 14, 2673-2688.
Organisms: Allochromatium vinosum, Allochromatium vinosum ATCC 17899
Protein: tsdA (D3RVD4) [Allochromatium vinosum, Allochromatium vinosum ATCC 17899]
Substrates and products: 2 thiosulfate + 2 ferricyanide -> tetrathionate + 2 ferrocyanide [Allochromatium vinosum, Allochromatium vinosum ATCC 17899]
Cofactors: heme (diheme cytochrome c, residues methionine M222 or M236 and cysteine C123 are probable sixth distal axial ligands of the two heme irons) [Allochromatium vinosum]
KM: 0.66 mM for ferricyanide (S0.5 value, pH 4.0, 30°C) [Allochromatium vinosum]
kcat: 14000 s-1 for thiosulfate (pH 4.0, 30°C) [Allochromatium vinosum]
Specific activity: 5800 µmol/min/mg (30°C, pH 5.0) [Allochromatium vinosum]; 30000 µmol/min/mg (30°C, pH 4.0) [Allochromatium vinosum]
Function: physiological function (a gene deletion mutant does not produce any tetrathionate from thiosulfate during growth at pH 7.2 or 6.9) [Allochromatium vinosum]
Localisation: periplasm [Allochromatium vinosum]
Variants: C123G (residue probably acts as sixth distal axial ligand of a heme iron, mutant is inactive) [Allochromatium vinosum]
Subunits: 25800, SDS-PAGE, x * 25798, calculated [Allochromatium vinosum]
Molecular weight: 25798 Da (25800, SDS-PAGE, x * 25798, calculated) [Allochromatium vinosum]; 25800 Da (25800, SDS-PAGE, x * 25798, calculated) [Allochromatium vinosum]
pH optimum: 4 [Allochromatium vinosum]
pH range: 6.8 (no residual activity) [Allochromatium vinosum]
Cloning: expression in Escherichia coli [Allochromatium vinosum]
Names used: Alvin_0091 (locus name) [Allochromatium vinosum]; TsdA [Allochromatium vinosum]

Liu, Y.; Denkmann, K.; Kosciow, K.; Dahl, C.; Kelly, D. Tetrathionate stimulated growth of Campylobacter jejuni identifies a new type of bi-functional tetrathionate reductase (TsdA) that is widely distributed in bacteria (2013), Mol. Microbiol., 88, 173-188.
Organisms: Campylobacter jejuni, Campylobacter jejuni NCTC 11828
Protein: bifunctional tetrathionate reductase/thiosulfate dehydrogenase [Campylobacter jejuni, Campylobacter jejuni NCTC 11828]
Substrates and products: 2 thiosulfate + 2 ferricyanide -> tetrathionate + 2 ferrocyanide (stoichiometric ratio of conversion is of 1 mole tetrathionate to 2 mol initial thiosulfate. Enzyme can couple thiosulfate oxidation to electron transport to oxygen) [Campylobacter jejuni, Campylobacter jejuni NCTC 11828]
Cofactors: heme (sequence shows two Cys-X2-Cys-His heme c-binding motifs) [Campylobacter jejuni]
KM: 0.18 mM for ferricyanide (S0.5 value, pH 4.0, 42°C) [Campylobacter jejuni]; 0.2 mM for thiosulfate (pH 4.0, 42°C) [Campylobacter jejuni]
kcat: 604 s-1 for thiosulfate (pH 4.0, 42°C) [Campylobacter jejuni]
kcat/KM: 302 mM-1 s-1 for thiosulfate (pH 4.0, 42°C) [Campylobacter jejuni]
Function: physiological function (growth of the microaerophilic mucosal pathogen Campylobacter jejuni under oxygen-limited conditions is stimulated by tetrathionate. A tsdA null mutant still slowly reduces, but can not grow on, tetrathionate under oxygen limitation, lacks thiosulfate-dependent respiration and fails to convert thiosulfate to tetrathionate microaerobically. Physiological role for Campylobacter jejuni TsdA is a tetrathionate reductase) [Campylobacter jejuni]
pH optimum: 4 (substrate ferricyanide) [Campylobacter jejuni]
Temperature optimum: 42 °C [Campylobacter jejuni]
Names used: C8J_0815 (locus name) [Campylobacter jejuni]; TsdA [Campylobacter jejuni]

Aketagawa, J.; Kobayashi, K.; Ishimoto, M. Purification and properties of thiosulfate reductase from Desulfovibrio vulgaris, Miyazaki F (1985), J. Biochem., 97, 1025-1032.
Organisms: Desulfovibrio vulgaris, Desulfovibrio vulgaris Miyazaki F
Substrates and products: when coupled with hydrogenase and methyl viologen, the enzyme stoichiometrically reduces thiosulfate to sulfite and sulfide with consumption of hydrogen. No substrates: sulfite or trithionate [Desulfovibrio vulgaris, Desulfovibrio vulgaris Miyazaki F]; thiosulfate + 2 ferrocytochrome c3 -> sulfite + hydrogen sulfide + 2 ferricytochrome c3 [Desulfovibrio vulgaris, Desulfovibrio vulgaris Miyazaki F]; thiosulfate + reduced methyl viologen -> sulfite + hydrogen sulfide + oxidized methyl viologen [Desulfovibrio vulgaris, Desulfovibrio vulgaris Miyazaki F]
Cofactors: cytochrome c3 [Desulfovibrio vulgaris]
Metals and ions: Fe2+ (0.1 mM, 142% of initial activity) [Desulfovibrio vulgaris]
Activators (+): cyanide (0.1 mM, 148% of initial activity) [Desulfovibrio vulgaris]
Inhibitors (-): 2,2'-bipyridine (1 mM, 22% residual activity) [Desulfovibrio vulgaris]; AsO2- (1 mM, 50% residual activity) [Desulfovibrio vulgaris]; EDTA (1 mM, 52% residual activity) [Desulfovibrio vulgaris]; iodoacetate (1 mM, 51% residual activity) [Desulfovibrio vulgaris]; o-phenanthroline (1 mM, 12% residual activity) [Desulfovibrio vulgaris]; Sodium azide (1 mM, 74% residual activity) [Desulfovibrio vulgaris]; thiosulfate (inhibitory above 0.75 mM) [Desulfovibrio vulgaris]
Specific activity: 141 µmol/min/mg (pH 7.5, temperature not specified in the publication) [Desulfovibrio vulgaris]
Subunits: monomer (1 * 80000, SDS-PAGE) [Desulfovibrio vulgaris]
Molecular weight: 80000 Da (1 * 80000, SDS-PAGE) [Desulfovibrio vulgaris]; 85000-89000 Da (gel filtration) [Desulfovibrio vulgaris]
pH range: 7.2-7.9 [Desulfovibrio vulgaris]
Purification: purified preparation is brwon in color [Desulfovibrio vulgaris]

Kurth, J.M.; Brito, J.A.; Reuter, J.; Flegler, A.; Koch, T.; Franke, T.; Klein, E.M.; Rowe, S.F.; Butt, J.N.; Denkmann, K.; Pereira, I.A.; Archer, M.; Dahl, C. Electron accepting units of the diheme cytochrome c TsdA, a bifunctional thiosulfate dehydrogenase/tetrathionate reductase (2016), J. Biol. Chem., 291, 24804-24818.
Organisms: Allochromatium vinosum
Protein: tsdA (D3RVD4)
Cofactors: heme (reduction of His/Cys-ligated heme 1 occurs reversibly between approximately -100 and -350 mV. Reduction of His/Lys-ligated heme 2 is proposed to occur between approximately +150 and -100 mV)
Crystal structure: three-dimensional structure of the fusion protein with electron-transferring protein TsdB, to 2.75 A resolution. In the oxidized state, the tetraheme cytochrome c contains three hemes with axial His/Met ligation, whereas heme 3 exhibits the His/Cys coordination typical for TsdA active sites. Thiosulfate is covalently bound to Cys330 on heme 3
Names used: TsdA

Brito, J.; Gutierres, A.; Denkmann, K.; Dahl, C.; Archer, M. Production, crystallization and preliminary crystallographic analysis of Allochromatium vinosum thiosulfate dehydrogenase TsdA, an unusual acidophilic c-type cytochrome (2014), Acta Crystallogr. Sect. F, 70, 1424-1427 .
Organisms: Allochromatium vinosum, Allochromatium vinosum ATCC 17899
Protein: tsdA (D3RVD4) [Allochromatium vinosum, Allochromatium vinosum ATCC 17899]
Natural substrates and products: 2 thiosulfate + 2 ferricytochrome c -> tetrathionate + 2 ferrocytochrome c (in Allochromatium vinosum, enzyme TsdA operates in the direction of tetrathionate formation) [Allochromatium vinosum, Allochromatium vinosum ATCC 17899]
Cofactors: cytochrome c [Allochromatium vinosum]
Function: thiosulfate dehydrogenase is a periplasmic, monomeric 27.2 kDa diheme c-type cytochrome with an activity optimum at pH 4.0 [Allochromatium vinosum]; physiological function (the enzyme catalyzes the oxidative condensation of two thiosulfate anions, a reaction that is widespread among prokaryotes) [Allochromatium vinosum]
Localisation: periplasm [Allochromatium vinosum]
Subunits: monomer (1 * 27200, SDS-PAGE) [Allochromatium vinosum]
pH optimum: 4 [Allochromatium vinosum]
Crystal structure: purified recombinant enzyme, sitting drop vapour diffusion method, mixing of 0.003 ml of 8 mg/ml protein in 20 mM Bis-Tris-HCl, pH 6.5, with 0.0015 ml of reservoir solution containing 23.5% w/v PEG 3350, 0.2 M (NH4)2SO4, 0.1 M Bis-Tris, pH 6.28, and 0.1 M NaI, and equilibration against 0.120 ml of reservoir solution, 20°C, method optimization, X-ray diffraction structure determination and analysis at 1.98 A resolution. The protein crystallized in space group C2 with one molecule in the asymmetric unit. Initial crystallization trials renders multiple, urchin-like crystals with no diffraction ability. Using iodide as an additive significantly improves the X-ray diffraction quality of the crystals [Allochromatium vinosum]
Cloning: gene tsdA, recombinant expression of Strep-tagged enzyme in Escherichia coli strain BL21(DE3) [Allochromatium vinosum]
Purification: recombinant Strep-tagged enzyme from Escherichia coli strain BL21(DE3) by affinity chromatography and gel filtration [Allochromatium vinosum]
Names used: tetrathionate synthase (UniProt) [Allochromatium vinosum]; TsdA [Allochromatium vinosum]

Brito, J.A.; Denkmann, K.; Pereira, I.A.; Archer, M.; Dahl, C. Thiosulfate dehydrogenase (TsdA) from Allochromatium vinosum structural and functional insights into thiosulfate oxidation (2015), J. Biol. Chem., 290, 9222-9238 .
Organisms: Allochromatium vinosum
Protein: tsdA (D3RVD4)
Reaction and mechanism: 2 thiosulfate + 2 ferricytochrome c = tetrathionate + 2 ferrocytochrome c + 4 H+ (Cys96 is an essential residue for catalysis, the TsdA reaction cycle involves the transient presence of heme 1 in the high-spin state caused by movement of the S atom of Cys96 out of the iron coordination sphere)
Natural substrates and products: 2 thiosulfate + 2 ferricytochrome c <=> tetrathionate + 2 ferrocytochrome c (in Allochromatium vinosum, enzyme TsdA operates in the direction of tetrathionate formation)
Substrates and products: 2 thiosulfate + 2 ferricyanide <=> tetrathionate + 2 ferrocyanide; 2 thiosulfate + 2 ferricytochrome c <=> tetrathionate + 2 ferrocytochrome c (in Allochromatium vinosum, enzyme TsdA operates in the direction of tetrathionate formation. A ligand switch from Lys208 to Met209 is observed upon reduction of the enzyme); tetrathionate-dependent methylviologen oxidation and thiosulfate-dependent ferricyanide reduction are measured; tetrathionate + reduced methylviologen <=> 2 thiosulfate + methylviologen
Cofactors: cytochrome c (a diheme c-type cytochrome. The enzyme contains two typical class I c-type cytochrome domains wrapped around two hemes axially coordinated by His53/Cys96 and His164/Lys208. These domains are very similar, suggesting a gene duplication event during evolution. A ligand switch from Lys208 to Met209 is observed upon reduction of the enzyme. Heme 2 is the electron exit point); heme (ferric heme, the enzyme shows unusual histidine-cysteine axial heme coordination. Heme structure analysis, detailed overview)
KM: 0.14 mM for thiosulfate (recombinant wild-type enzyme, pH 5.0, 30°C, with ferricyanide); 0.17 mM for thiosulfate (recombinant mutant K208N, pH 5.0, 30°C, with ferricyanide); 0.46 mM for thiosulfate (recombinant mutant K208G, pH 5.0, 30°C, with ferricyanide); 0.9 mM for thiosulfate (recombinant mutant M209G, pH 4.0, 30°C, with ferricyanide); 1.08 mM for thiosulfate (recombinant mutant M209G, pH 5.0, 30°C, with ferricyanide); 1.1 mM for thiosulfate (recombinant mutant K208G, pH 4.0, 30°C, with ferricyanide); 1.1 mM for thiosulfate (recombinant wild-type enzyme, pH 4.0, 30°C, with ferricyanide); 1.16 mM for tetrathionate (recombinant mutant M209G, pH 5.0, 30°C, with methylviologen); 1.17 mM for tetrathionate (recombinant mutant K208G, pH 5.0, 30°C, with methylviologen); 1.3 mM for thiosulfate (recombinant mutant K208N, pH 4.0, 30°C, with ferricyanide); 1.98 mM for tetrathionate (recombinant wild-type enzyme, pH 5.0, 30°C, with methylviologen); 3.2 mM for tetrathionate (recombinant mutant K208N, pH 5.0, 30°C, with methylviologen)
kcat: 3-6 s-1 for tetrathionate (recombinant mutant K208N, pH 5.0, 30°C, with methylviologen); 37 s-1 for tetrathionate (recombinant wild-type enzyme, pH 5.0, 30°C, with methylviologen); 42 s-1 for tetrathionate (recombinant mutant K208G, pH 5.0, 30°C, with methylviologen); 54 s-1 for tetrathionate (recombinant mutant M209G, pH 5.0, 30°C, with methylviologen); 350 s-1 for thiosulfate (recombinant mutant K208N, pH 5.0, 30°C, with ferricyanide); 370 s-1 for thiosulfate (recombinant mutant K208G, pH 5.0, 30°C, with ferricyanide); 660 s-1 for thiosulfate (recombinant mutant K208N, pH 4.0, 30°C, with ferricyanide); 760 s-1 for thiosulfate (recombinant mutant M209G, pH 5.0, 30°C, with ferricyanide); 1070 s-1 for thiosulfate (recombinant mutant K208G, pH 4.0, 30°C, with ferricyanide); 1330 s-1 for thiosulfate (recombinant mutant M209G, pH 4.0, 30°C, with ferricyanide); 2100 s-1 for thiosulfate (recombinant wild-type enzyme, pH 5.0, 30°C, with ferricyanide); 14000 s-1 for thiosulfate (recombinant wild-type enzyme, pH 4.0, 30°C, with ferricyanide)
kcat/KM: 11.3 mM-1 s-1 for tetrathionate (recombinant mutant K208N, pH 5.0, 30°C, with methylviologen); 18.7 mM-1 s-1 for tetrathionate (recombinant wild-type enzyme, pH 5.0, 30°C, with methylviologen); 35.9 mM-1 s-1 for tetrathionate (recombinant mutant K208G, pH 5.0, 30°C, with methylviologen); 46.7 mM-1 s-1 for tetrathionate (recombinant mutant M209G, pH 5.0, 30°C, with methylviologen); 510 mM-1 s-1 for thiosulfate (recombinant mutant K208N, pH 4.0, 30°C, with ferricyanide); 710 mM-1 s-1 for thiosulfate (recombinant mutant M209G, pH 5.0, 30°C, with ferricyanide); 790 mM-1 s-1 for thiosulfate (recombinant mutant K208G, pH 5.0, 30°C, with ferricyanide); 970 mM-1 s-1 for thiosulfate (recombinant mutant K208G, pH 4.0, 30°C, with ferricyanide); 1480 mM-1 s-1 for thiosulfate (recombinant mutant M209G, pH 4.0, 30°C, with ferricyanide); 2100 mM-1 s-1 for thiosulfate (recombinant mutant K208N, pH 5.0, 30°C, with ferricyanide); 13000 mM-1 s-1 for thiosulfate (recombinant wild-type enzyme, pH 4.0, 30°C, with ferricyanide); 14100 mM-1 s-1 for thiosulfate (recombinant wild-type enzyme, pH 5.0, 30°C, with ferricyanide)
Function: Cys96 is an essential residue for catalysis
Localisation: periplasm
Variants: C96G (site-directed mutagenesis, inactive mutant); C96H (site-directed mutagenesis, inactive mutant); C96M (site-directed mutagenesis, inactive mutant); K208G (site-directed mutagenesis, the mutant is catalytically active in thiosulfate oxidation as well as in tetrathionate reduction); K208N (site-directed mutagenesis, the mutant is catalytically active in thiosulfate oxidation as well as in tetrathionate reduction); M209G (site-directed mutagenesis, the mutant is catalytically active in thiosulfate oxidation as well as in tetrathionate reduction)
Subunits: three-dimensional structure analysis of wild-type and mutant enzymes, modelling, overview
pH optimum: 4-5 (assay at)
Temperature optimum: 30 °C (assay at)
Crystal structure: purified recombinant wild-type and K208N and K208G mutant enzymes, freeor in complex with tetrathionate, dithionite, or bisulfit, sitting drop vapour diffusion method, mixing of 0.003 ml of 8 mg/ml protein in 20 mM Bis-Tris-HCl, pH 6.5, with 0.0015 ml of reservoir solution containing 23.5% w/v PEG 3350, 0.2 M (NH4)2SO4, 0.1 M Bis-Tris, pH 6.28, and 0.1 M NaI, and equilibration against 0.120 ml of reservoir solution, the complex crystals are formed by soaking in an excess of ligands, tetrathionate, dithionite, and bisulfite, 20°C, X-ray diffraction structure determination and analysis at 1.40-1.98 A resolution, modelling
Cloning: gene tsdA, recombinant expression of Strep-tagged wild-type and mutant enzymes in Escherichia coli strain BL21(DE3), subcloning in Escherichia coli strain DH5alpha
Purification: recombinant Strep-tagged wild-type and mutant enzymes from Escherichia coli strain BL21(DE3) by affinity chromatography and gel filtration
Names used: TsdA

Kurth, J.M.; Brito, J.A.; Reuter, J.; Flegler, A.; Koch, T.; Franke, T.; Klein, E.M.; Rowe, S.F.; Butt, J.N.; Denkmann, K.; Pereira, I.A.; Archer, M.; Dahl, C. Electron accepting units of the diheme cytochrome c TsdA, a bifunctional thiosulfate dehydrogenase/tetrathionate reductase (2016), J. Biol. Chem., 291, 24804-24818 .
Organisms: Allochromatium vinosum, Allochromatium vinosum DSM 180, Marichromatium purpuratum, Marichromatium purpuratum 984
Protein: tsdA (D3RVD4) [Allochromatium vinosum, Allochromatium vinosum DSM 180]; MARPU_02550 (W0DW89) [Marichromatium purpuratum, Marichromatium purpuratum 984]
Natural substrates and products: 2 thiosulfate + 2 ferricytochrome c -> tetrathionate + 2 ferrocytochrome c [Allochromatium vinosum, Marichromatium purpuratum, Allochromatium vinosum DSM 180, Marichromatium purpuratum 984]
Substrates and products: thiosulfate is covalently bound to Cys330 on heme 3 of TsdA. Di-heme cytochrome TsdB itself is not reactive with thiosulfate but accepts electrons from TsdA even when TsdA and TsdB do not originate from the same organism [Marichromatium purpuratum, Marichromatium purpuratum 984]
Cofactors: cytochrome c (diheme cytochrome c TsdA, Allochromatium vinosum does not contain a second diheme cytochrome TsdB. Structure modelling, overview) [Allochromatium vinosum]; cytochrome c (diheme cytochrome c TsdB acts as an effective electron acceptor of TsdA in vitro when TsdA and TsdB originate from the same source organism. TsdAB tetraheme cytochrome c in the oxidized state contains three hemes with axial His/Met ligation, whereas heme 3 exhibits the His/Cys coordination typical for TsdA active sites. Thiosulfate is covalently bound to Cys330 on heme 3. TsdB itself is not reactive with thiosulfate but accepts electrons from TsdA even when TsdA and TsdB do not originate from the same organism. The four hemes are covalently bound to the polypeptide chain through thioether bonds formed by cysteine residues Cys21 and Cys24 for heme 1, Cys121 and Cys124 for heme 2, Cys287and Cys290 for heme 3, and Cys402 and Cys405 for heme 4, three hemes (hemes 1, 2, and 4) with His/Met coordination. Heme 3 exhibits axial ligation by His291, and the Sgamma atom of Cys330 is located in close vicinity to the heme iron such that it serves as the sixth ligand. Heme structure modelling, overview) [Marichromatium purpuratum]
Metals and ions: Fe2+ (ferric hemes) [Allochromatium vinosum, Marichromatium purpuratum]
Function: evolution (the enzyme belongs to the thiosulfate dehydrogenase (TsdA) family. Axial ligation by histidine and cysteine is typical for the active site of TsdA proteins) [Allochromatium vinosum, Marichromatium purpuratum]
Variants: construction of a fusion enzyme of Allochromatium vinosum TsdA and Marichromatium purpuratum TsdBA that reacts efficiently in vitro with high potential iron-sulfur protein from Allochromatium vinosum. High potential iron-sulfur protein not only acts as direct electron donor to the reaction center in anoxygenic phototrophs but can also be involved in aerobic respiratory chains [Marichromatium purpuratum]; construction of a fusion enzyme of Allochromatium vinosum TsdA and Marichromatium purpuratum TsdBA that reacts efficiently in vitro with high potential iron-sulfur protein from Allochromatium vinosum. High potential iron-sulfur protein not only acts as direct electron donor to the reaction center in anoxygenic phototrophs but can also be involved in aerobic respiratory chains. Redox activity of AvTsdA adsorbed on a mesoporous nanocrystalline SnO2 electrode [Allochromatium vinosum]
Cloning: gene tsdA, DNA and amino acid sequence analysis and sequence comparisons, the tsdA gene is immediately preceded by tsdB encoding for another diheme cytochrome [Allochromatium vinosum, Marichromatium purpuratum]
Names used: AvTsdA [Allochromatium vinosum]; diheme cytochrome c TsdA [Allochromatium vinosum, Marichromatium purpuratum]; MpTsdBA [Marichromatium purpuratum]; TsdA [Allochromatium vinosum, Marichromatium purpuratum]

Narayan, K.; Sabat, S.; Das, S. Mechanism of electron transport during thiosulfate oxidation in an obligately mixotrophic bacterium Thiomonas bhubaneswarensis strain S10 (DSM 18181T) (2017), Appl. Microbiol. Biotechnol., 101, 1239-1252 .
Organisms: Thiomonas bhubaneswarensis, Thiomonas bhubaneswarensis S10
Protein: DSM 18181T [Thiomonas bhubaneswarensis, Thiomonas bhubaneswarensis S10]
Natural substrates and products: 2 thiosulfate + 2 ferricytochrome c -> tetrathionate + 2 ferrocytochrome c [Thiomonas bhubaneswarensis, Thiomonas bhubaneswarensis S10]
Substrates and products: 2 thiosulfate + 2 ferricyanide -> tetrathionate + 2 ferrocyanide [Thiomonas bhubaneswarensis, Thiomonas bhubaneswarensis S10]
Cofactors: cytochrome c [Thiomonas bhubaneswarensis]
Function: metabolism (the enzyme oxidizes thiosulfate in a bifurcated manner and uses two different pathways. The primary pathway is Sox (Kelly-Friedrich) pathway, which operates under normal physiological condition and oxidizes thiosulfate to sulfate and transfers electron to cytochrome c to cytochrome c oxidase. However, under acidic condition (pH less than 6.0) and low concentration of thiosulfate, this bacterium may use quinone for thiosulfate oxidation by transferring electron through quinone pool to bd oxidase) [Thiomonas bhubaneswarensis]
Names used: TSD [Thiomonas bhubaneswarensis]

Wang, R.; Lin, J.; Liu, X.; Pang, X.; Zhang, C.; Yang, C.; Gao, X.; Lin, C.; Li, Y.; Li, Y.; Lin, J.; Chen, L. Sulfur oxidation in the acidophilic autotrophic Acidithiobacillus spp. (2019), Front. Microbiol., 9, 3290 .
Organisms: Acidithiobacillus ferrooxidans, Acidithiobacillus ferrooxidans DSM 14882
Protein: AFE_0042 (B7J3E3) [Acidithiobacillus ferrooxidans, Acidithiobacillus ferrooxidans DSM 14882]
Natural substrates and products: thiosulfate + oxidized acceptor -> tetrathionate + reduced acceptor [Acidithiobacillus ferrooxidans, Acidithiobacillus ferrooxidans DSM 14882]
Substrates and products: the enzyme can reduce neither ubiquinone nor horse heart cytochrome c [Acidithiobacillus ferrooxidans, Acidithiobacillus ferrooxidans DSM 14882]
Localisation: periplasm [Acidithiobacillus ferrooxidans]
Subunits: homotetramer (4 * 45000, SDS-PAGE) [Acidithiobacillus ferrooxidans]
pH optimum: 2.5 [Acidithiobacillus ferrooxidans]
Temperature optimum: 70 °C [Acidithiobacillus ferrooxidans]
Names used: TSD [Acidithiobacillus ferrooxidans]

Zhang, J.; Liu, R.; Xi, S.; Cai, R.; Zhang, X.; Sun, C. A novel bacterial thiosulfate oxidation pathway provides a new clue about the formation of zero-valent sulfur in deep sea (2020), ISME J., 14, 2261-2274 .
Organisms: Qipengyuania flava, Qipengyuania flava 21-3
Natural substrates and products: 2 thiosulfate + 2 ferricytochrome c -> tetrathionate + 2 ferrocytochrome c [Qipengyuania flava, Qipengyuania flava 21-3]
Cofactors: cytochrome c [Qipengyuania flava]
Localisation: periplasm [Qipengyuania flava]
Subunits: x * 36000, SDS-PAGE [Qipengyuania flava]
Names used: D0Y83_01395 [Qipengyuania flava]; TsdA [Qipengyuania flava]

Jenner, L.P.; Kurth, J.M.; van Helmont, S.; Sokol, K.P.; Reisner, E.; Dahl, C.; Bradley, J.M.; Butt, J.N.; Cheesman, M.R. Heme ligation and redox chemistry in two bacterial thiosulfate dehydrogenase (TsdA) enzymes (2019), J. Biol. Chem., 294, 18002-18014 .
Organisms: Allochromatium vinosum, Allochromatium vinosum ATCC 17899, Allochromatium vinosum D, Allochromatium vinosum DSM 180, Allochromatium vinosum NBRC 103801, Allochromatium vinosum NCIMB 10441, Campylobacter jejuni
Protein: tsdA (D3RVD4) [Allochromatium vinosum, Allochromatium vinosum ATCC 17899, Allochromatium vinosum D, Allochromatium vinosum DSM 180, Allochromatium vinosum NBRC 103801, Allochromatium vinosum NCIMB 10441]
Natural substrates and products: 2 thiosulfate + 2 ferricytochrome c <=> tetrathionate + 2 ferrocytochrome c [Allochromatium vinosum, Campylobacter jejuni]; 2 thiosulfate + 2 ferricytochrome c <=> tetrathionate + 2 ferrocytochrome c (cofactor with a heme c) [Allochromatium vinosum, Allochromatium vinosum DSM 180, Allochromatium vinosum NCIMB 10441, Allochromatium vinosum ATCC 17899, Allochromatium vinosum NBRC 103801, Allochromatium vinosum D]
Substrates and products: 2 thiosulfate + 2 ferricyanide -> tetrathionate + 2 ferrocyanide [Campylobacter jejuni]; 2 thiosulfate + 2 ferricyanide -> tetrathionate + 2 ferrocyanide (highest activity) [Allochromatium vinosum]; 2 thiosulfate + 2 ferricytochrome c <=> tetrathionate + 2 ferrocytochrome c (for AvTsdA the maximum rate of oxidative catalysis greatly exceeds that of reductive catalysis, cofactor with a heme c) [Allochromatium vinosum, Allochromatium vinosum DSM 180, Allochromatium vinosum NCIMB 10441, Allochromatium vinosum ATCC 17899, Allochromatium vinosum NBRC 103801, Allochromatium vinosum D]; the enzyme functions as a tetrathionate reductase and a thiosulfate oxidase, respectively [Allochromatium vinosum, Allochromatium vinosum DSM 180, Allochromatium vinosum NCIMB 10441, Allochromatium vinosum ATCC 17899, Allochromatium vinosum NBRC 103801, Allochromatium vinosum D]; tetrathionate + reduced methyl viologen -> 2 thiosulfate + methyl viologen (highest activity) [Campylobacter jejuni]; tetrathionate + reduced methyl viologen -> 2 thiosulfate + methyl viologen (very low activity) [Allochromatium vinosum]
Cofactors: cytochrome c [Allochromatium vinosum, Campylobacter jejuni]; heme [Allochromatium vinosum, Campylobacter jejuni]; heme (two heme c, heme 1 and heme 2, di-Fe(III), rapid interheme electron transfer determined from the AvTsdA crystal structure. Distal ligation of AvTsdA heme 2 is provided by Lys208 and Met209) [Allochromatium vinosum]
Metals and ions: Fe2+ (in the enzyme bound hemes) [Allochromatium vinosum]
Function: physiological function (thiosulfate dehydrogenases (TsdAs) are bidirectional bacterial di-heme enzymes that catalyze the interconversion of tetrathionate and thiosulfate at measurable rates in both directions, cf. EC 1.8.2.2, thiosulfate dehydrogenase. The active site heme 1 in the enzyme has His/Cys ligation in the ferric and ferrous states In Allochromatium vinosum TsdA, heme 2 reduction triggers a switch from His/Lys ligation to His/Met, but the rates of interconversion are such that His/Lys ligation is retained during turnover. Thiosulfate oxidation by enzyme AvTsdA provides electrons for photosynthesis) [Allochromatium vinosum]
Variants: C138H (inactive) [Campylobacter jejuni]; C138M (inactive) [Campylobacter jejuni]; N254K (the enzyme shows 10fold reduced oxidation activity of thiosulfate but has a comparable maximum rate of tetrathionate reduction compared to the wild type enzyme) [Campylobacter jejuni]
Subunits: x * 28142, calculated from amino acid sequence [Allochromatium vinosum]; x * 28142, mature protein with two c-hemes, without signal peptide, followed by a C-terminal extension of one additional amino acid and the Strep II-tag, sequence calculation [Allochromatium vinosum]; x * 37103, calculated from amino acid sequence [Campylobacter jejuni]
Cloning: recombinant expression of Strep II-tagged enzyme [Allochromatium vinosum]
Names used: AvTsdA [Allochromatium vinosum]; di-heme TsdA [Allochromatium vinosum]; tetrathionate reductase [Campylobacter jejuni]; thiosulfate dehydrogenase [Allochromatium vinosum]; thiosulfate oxidase [Allochromatium vinosum]; TsdA [Allochromatium vinosum, Campylobacter jejuni]

Rameez, M.; Pyne, P.; Mandal, S.; Chatterjee, S.; Alam, M.; Bhattacharya, S.; Mondal, N.; Sarkar, J.; Ghosh, W. Two pathways for thiosulfate oxidation in the alphaproteobacterial chemolithotroph Paracoccus thiocyanatus SST (2020), Microbiol. Res., 230, 126345 .
Organisms: Paracoccus thiocyanatus, Paracoccus thiocyanatus SST
Protein: A0A3D8PFU9 [Paracoccus thiocyanatus, Paracoccus thiocyanatus SST]
Natural substrates and products: 2 thiosulfate + 2 ferricytochrome c -> tetrathionate + 2 ferrocytochrome c [Paracoccus thiocyanatus, Paracoccus thiocyanatus SST]
Cofactors: cytochrome c [Paracoccus thiocyanatus]
Names used: DIE28_04650 (locus tag) [Paracoccus thiocyanatus]; TsdA [Paracoccus thiocyanatus]